Reaction: diphosphate + 3-substituted propionyl-CoA + AMP = ATP + Higher fatty acid + CoA
Not balanced or not checked.
Compounds:
- diphosphate (MNXM11; chebi:33019), HO7P2, charge -3, SMILES [H]OP(=O)([O-])OP(=O)([O-])[O-]
- 3-substituted propionyl-CoA (MNXM726998; chebi:65122), C24H39N7O17P3S*, charge 0, SMILES [*]CCC(=O)SCCNC(=O)CCNC(=O)[C@H](O)C(C)(C)COP(=O)(O)OP(=O)(O)OC[C@H]1O[C@@H](N2C=NC3=C2N=CN=C3N)[C@H](O)[C@@H]1OP(=O)(O)O
- AMP (MNXM728294; chebi:456215), C10H12N5O7P, charge -2, SMILES NC1=NC=NC2=C1N=CN2[C@@H]1O[C@H](COP(=O)([O-])[O-])[C@@H](O)[C@H]1O
- ATP (MNXM3; chebi:30616), C10H12N5O13P3, charge -4, SMILES NC1=NC=NC2=C1N=CN2[C@@H]1O[C@H](COP(=O)([O-])OP(=O)([O-])OP(=O)([O-])[O-])[C@@H](O)[C@H]1O
- Higher fatty acid (MNXM726859; seedM:cpd00487), C3H5O2*, charge 0, SMILES [*]CCC(=O)O
- CoA (MNXM727276; chebi:57287), C21H32N7O16P3S, charge -4, SMILES CC(C)(COP(=O)([O-])OP(=O)([O-])OC[C@H]1O[C@@H](N2C=NC3=C2N=CN=C3N)[C@H](O)[C@@H]1OP(=O)([O-])[O-])[C@@H](O)C(=O)NCCC(=O)NCCS

The same reaction in each source database:
- ModelSEED: ATP + CoA + Higher fatty acid = PPi + AMP + H+ + Short-chain acyl-CoA

Names: straight chain fatty acyl-CoA ligase

Source identifiers: ModelSEED rxn46261
MetaNetX MNXR186771
